Curated chemical-gene interactions, Comparative Toxicogenomics Database
Organism: Rattus norvegicus

Interactions in context:
- the compound results in increased activity of [NACHRALPHA1 protein co-treated with CHRNB2 protein] (PMID 19849723)

Compound: Neonicotinoids (MeSH D000073943)
